Fe(III)-EDTA
organism not stated, Comparative Toxicogenomics Database, MeSH C019179

Interactions in context:
- CAT protein promotes the reaction [Oxygen inhibits the reaction [[Fe(III)-EDTA co-treated with NADP co-treated with POR protein] results in increased reduction of sodium chromate(VI)]] (PMID 7741258)
- [Fe(III)-EDTA co-treated with NADP co-treated with POR protein] results in increased reduction of sodium chromate(VI) (PMID 7741258)
- HEPES promotes the reaction [[Fe(III)-EDTA co-treated with NADP co-treated with POR protein] results in increased reduction of sodium chromate(VI)] (PMID 7741258)
- Mannitol inhibits the reaction [Oxygen inhibits the reaction [[Fe(III)-EDTA co-treated with NADP co-treated with POR protein] results in increased reduction of sodium chromate(VI)]] (PMID 7741258)
- Oxygen inhibits the reaction [[Fe(III)-EDTA co-treated with NADP co-treated with POR protein] results in increased reduction of sodium chromate(VI)] (PMID 7741258)
